Data on one enzyme class from the literature (BRENDA) (part 1 of 4)
Reaction: acyl-CoA + a long-chain alcohol = CoA + a long-chain ester
Reaction and mechanism in Marinobacter nauticus: acyl-CoA + a long-chain alcohol = CoA + a long-chain ester (the catalytic domain contains the highly conserved HHXXXDG motif) [Holtzapple 2007]
Natural substrates and products in Marinobacter nauticus: acyl-CoA + long-chain fatty alcohol -> CoA + long-chain fatty ester [Holtzapple 2007]; the enzyme is involved in synthesis of isoprenoid wax ester storage compounds, pathway, overview [Holtzapple 2007]; acyl-CoA + a long-chain alcohol -> CoA + a long-chain ester [Yu 2018, Mancipe 2022]
Substrates and products in Marinobacter nauticus: substrate profiles of isozymes WS1 and WS2, acyl-CoA specificity of isozyme WS2 with preference for palmitoyl-CoA and broad activity with alcohols of various chain lengths, bifunctional enzyme also catalyzing the reaction of EC 2.3.1.20 [Holtzapple 2007]; oleoyl-CoA + 1,2-dipalmitoyl-sn-glycerol -> CoA + 1,2-dipalmitoyl-3-oleoyl-sn-glycerol [Holtzapple 2007]; palmitoyl-CoA + hexadecanol -> CoA + hexadecyl palmitate [Holtzapple 2007]; palmitoyl-CoA + phytol -> phytyl palmitate + CoA [Holtzapple 2007, Miklaszewska 2018]; phytanoyl-CoA + phytol -> ? [Holtzapple 2007]; dodecanol + palmitoyl-CoA -> dodecanyl palmitate + CoA (and undecanol, best substrates for both isoforms Ma1 and Ma2) [Barney 2012]; hexadecanol + palmitoyl-CoA -> hexadecanyl palmitate + CoA [Barney 2012]; the order of addition, i.e.the substrate that the protein is incubated with during the first minute while the background absorbance is measured, has a significant impact on the rate of reaction. No substrate: hexanol [Barney 2012]; undecanol + palmitoyl-CoA -> undecanyl palmitate + CoA (and dodecanol, best substrates for both isoforms Ma1 and Ma2) [Barney 2012]; dodecan-1-ol + palmitoyl-CoA -> CoA + dodecanyl palmitate [Barney 2013]; hexadecan-1-ol + palmitoyl-CoA -> CoA + hexadecyl palmitate [Barney 2013]; nonan-1-ol + palmitoyl-CoA -> CoA + nonyl palmitate [Barney 2013]; 2-phenylethanol + palmitoyl-CoA -> 2-phenylethyl palmitate + CoA [Barney 2015]; ethanol + palmitoyl-CoA -> ethyl palmitate + CoA [Barney 2015]; hexan-1-ol + palmitoyl-CoA -> hexyl palmitate + CoA [Barney 2015]; isoamyl alcohol + palmitoyl-CoA -> isoamyl palmitate + CoA [Barney 2015]; arachidoyl-CoA + decanol -> decyl arachidonate + CoA [Miklaszewska 2018]; arachidoyl-CoA + docosanol -> docosyl arachidonate + CoA [Miklaszewska 2018]; arachidoyl-CoA + docosenol -> docosenyl arachidonate + CoA [Miklaszewska 2018]; arachidoyl-CoA + dodecanol -> dodecyl arachidonate + CoA [Miklaszewska 2018]; arachidoyl-CoA + eicosanol -> eicosanyl arachidonate + CoA [Miklaszewska 2018]; arachidoyl-CoA + eicosenol -> eicosenyl arachidonate + CoA [Miklaszewska 2018]; arachidoyl-CoA + hexadecanol -> hexadecyl arachidonate + CoA [Miklaszewska 2018]; arachidoyl-CoA + hexadecenol -> hexadecenyl arachidonate + CoA [Miklaszewska 2018]; arachidoyl-CoA + linolenyl alcohol -> linolenyl arachidonate + CoA [Miklaszewska 2018]; arachidoyl-CoA + linoleyl alcohol -> linoleyl arachidonate + CoA [Miklaszewska 2018]
Substrates and products in Marinobacter nauticus: arachidoyl-CoA + octadecanol -> octadecyl arachidonate + CoA [Miklaszewska 2018]; arachidoyl-CoA + octadecenol -> octadecenyl arachidonate + CoA [Miklaszewska 2018]; arachidoyl-CoA + phytol -> phytyl arachidonate + CoA [Miklaszewska 2018]; arachidoyl-CoA + ricinoleyl alcohol -> ricinoleyl arachidonate + CoA [Miklaszewska 2018]; arachidoyl-CoA + tetracosanol -> tetracosyl arachidonate + CoA [Miklaszewska 2018]; arachidoyl-CoA + tetracosenol -> tetracosenyl arachidonate + CoA [Miklaszewska 2018]; arachidoyl-CoA + tetradecanol -> tetradecyl arachidonate + CoA [Miklaszewska 2018]; decanoyl-CoA + decanol -> decyl decanoate + CoA (low activity) [Miklaszewska 2018]; decanoyl-CoA + docosanol -> docosyl decanoate + CoA (low activity) [Miklaszewska 2018]; decanoyl-CoA + docosenol -> docosenyl decanoate + CoA (low activity) [Miklaszewska 2018]; decanoyl-CoA + dodecanol -> dodecyl decanoate + CoA (low activity) [Miklaszewska 2018]; decanoyl-CoA + eicosanol -> eicosanyl decanoate + CoA (low activity) [Miklaszewska 2018]; decanoyl-CoA + eicosenol -> eicosenyl decanoate + CoA (low activity) [Miklaszewska 2018]; decanoyl-CoA + hexadecanol -> hexadecyl decanoate + CoA (low activity) [Miklaszewska 2018]; decanoyl-CoA + hexadecenol -> hexadecenyl decanoate + CoA (low activity) [Miklaszewska 2018]; decanoyl-CoA + linolenyl alcohol -> linolenyl decanoate + CoA (low activity) [Miklaszewska 2018]; decanoyl-CoA + linoleyl alcohol -> linoleyl decanoate + CoA (low activity) [Miklaszewska 2018]; decanoyl-CoA + octadecanol -> octadecyl decanoate + CoA (low activity) [Miklaszewska 2018]; decanoyl-CoA + octadecenol -> octadecenyl decanoate + CoA (low activity) [Miklaszewska 2018]; decanoyl-CoA + phytol -> phytyl decanoate + CoA (very low activity) [Miklaszewska 2018]; decanoyl-CoA + ricinoleyl alcohol -> ricinoleyl decanoate + CoA (low activity) [Miklaszewska 2018]; decanoyl-CoA + tetracosanol -> tetracosyl decanoate + CoA (low activity) [Miklaszewska 2018]; decanoyl-CoA + tetracosenol -> tetracosenyl decanoate + CoA (low activity) [Miklaszewska 2018]; decanoyl-CoA + tetradecanol -> tetradecyl decanoate + CoA (low activity) [Miklaszewska 2018]; eicosenoyl-CoA + decanol -> decyl eicosenoate + CoA [Miklaszewska 2018]; eicosenoyl-CoA + docosanol -> docosyl eicosenoate + CoA [Miklaszewska 2018]; eicosenoyl-CoA + docosenol -> docosenyl eicosenoate + CoA [Miklaszewska 2018]; eicosenoyl-CoA + dodecanol -> dodecyl eicosenoate + CoA [Miklaszewska 2018]
Substrates and products in Marinobacter nauticus: eicosenoyl-CoA + eicosanol -> eicosanyl eicosenoate + CoA [Miklaszewska 2018]; eicosenoyl-CoA + eicosenol -> eicosenyl eicosenoate + CoA [Miklaszewska 2018]; eicosenoyl-CoA + hexadecanol -> hexadecyl eicosenoate + CoA [Miklaszewska 2018]; eicosenoyl-CoA + hexadecenol -> hexadecenyl eicosenoate + CoA [Miklaszewska 2018]; eicosenoyl-CoA + linolenyl alcohol -> linolenyl eicosenoate + CoA [Miklaszewska 2018]; eicosenoyl-CoA + linoleyl alcohol -> linoleyl eicosenoate + CoA [Miklaszewska 2018]; eicosenoyl-CoA + octadecanol -> octadecyl eicosenoate + CoA [Miklaszewska 2018]; eicosenoyl-CoA + octadecenol -> octadecenyl eicosenoate + CoA [Miklaszewska 2018]; eicosenoyl-CoA + phytol -> phytyl eicosenoate + CoA [Miklaszewska 2018]; eicosenoyl-CoA + ricinoleyl alcohol -> ricinoleyl eicosenoate + CoA [Miklaszewska 2018]; eicosenoyl-CoA + tetracosanol -> tetracosyl eicosenoate + CoA [Miklaszewska 2018]; eicosenoyl-CoA + tetracosenol -> tetracosenyl eicosenoate + CoA [Miklaszewska 2018]; eicosenoyl-CoA + tetradecanol -> tetradecyl eicosenoate + CoA [Miklaszewska 2018]; erucyl-CoA + decanol -> decyl erucoate + CoA [Miklaszewska 2018]; erucyl-CoA + docosanol -> docosyl erucoate + CoA [Miklaszewska 2018]; erucyl-CoA + docosenol -> docosenyl erucoate + CoA [Miklaszewska 2018]; erucyl-CoA + dodecanol -> dodecyl erucoate + CoA [Miklaszewska 2018]; erucyl-CoA + eicosanol -> eicosanyl erucoate + CoA [Miklaszewska 2018]; erucyl-CoA + eicosenol -> eicosenyl erucoate + CoA [Miklaszewska 2018]; erucyl-CoA + hexadecanol -> hexadecyl erucoate + CoA [Miklaszewska 2018]; erucyl-CoA + hexadecenol -> hexadecenyl erucoate + CoA [Miklaszewska 2018]; erucyl-CoA + linolenyl alcohol -> linolenyl erucoate + CoA [Miklaszewska 2018]; erucyl-CoA + linoleyl alcohol -> linoleyl erucoate + CoA [Miklaszewska 2018]; erucyl-CoA + octadecanol -> octadecyl erucoate + CoA [Miklaszewska 2018]; erucyl-CoA + octadecenol -> octadecenyl erucoate + CoA [Miklaszewska 2018]; erucyl-CoA + phytol -> phytyl erucoate + CoA [Miklaszewska 2018]; erucyl-CoA + ricinoleyl alcohol -> ricinoleyl erucoate + CoA [Miklaszewska 2018]; erucyl-CoA + tetracosanol -> tetracosyl erucoate + CoA [Miklaszewska 2018]; erucyl-CoA + tetradecanol -> tetradecyl erucoate + CoA [Miklaszewska 2018]; lauroyl-CoA + decanol -> decyl laurate + CoA [Miklaszewska 2018]; lauroyl-CoA + docosanol -> docosyl laurate + CoA [Miklaszewska 2018]; lauroyl-CoA + docosenol -> docosenyl laurate + CoA [Miklaszewska 2018]
Substrates and products in Marinobacter nauticus: lauroyl-CoA + dodecanol -> dodecyl laurate + CoA [Miklaszewska 2018, Mancipe 2022]; lauroyl-CoA + eicosanol -> eicosanyl laurate + CoA [Miklaszewska 2018]; lauroyl-CoA + eicosenol -> eicosenyl laurate + CoA [Miklaszewska 2018]; lauroyl-CoA + hexadecanol -> hexadecyl laurate + CoA [Miklaszewska 2018]; lauroyl-CoA + hexadecenol -> hexadecenyl laurate + CoA [Miklaszewska 2018]; lauroyl-CoA + linolenyl alcohol -> linolenyl laurate + CoA [Miklaszewska 2018]; lauroyl-CoA + linoleyl alcohol -> linoleyl laurate + CoA [Miklaszewska 2018]; lauroyl-CoA + octadecanol -> octadecyl laurate + CoA [Miklaszewska 2018]; lauroyl-CoA + octadecenol -> octadecenyl laurate + CoA [Miklaszewska 2018]; lauroyl-CoA + phytol -> phytyl laurate + CoA [Miklaszewska 2018]; lauroyl-CoA + ricinoleyl alcohol -> ricinoleyl laurate + CoA (high activity) [Miklaszewska 2018]; lauroyl-CoA + tetracosanol -> tetracosyl laurate + CoA [Miklaszewska 2018]; lauroyl-CoA + tetracosenol -> tetracosenyl laurate + CoA [Miklaszewska 2018]; lauroyl-CoA + tetradecanol -> tetradecyl laurate + CoA [Miklaszewska 2018]; linolenoyl-CoA + decanol -> decyl linolenate + CoA [Miklaszewska 2018]; linolenoyl-CoA + docosanol -> docosyl linolenate + CoA [Miklaszewska 2018]; linolenoyl-CoA + docosenol -> docosenyl linolenate + CoA [Miklaszewska 2018]; linolenoyl-CoA + dodecanol -> dodecyl linolenate + CoA [Miklaszewska 2018]; linolenoyl-CoA + eicosanol -> eicosanyl linolenate + CoA [Miklaszewska 2018]; linolenoyl-CoA + eicosenol -> eicosenyl linolenate + CoA [Miklaszewska 2018]; linolenoyl-CoA + hexadecanol -> hexadecyl linolenate + CoA [Miklaszewska 2018]; linolenoyl-CoA + hexadecenol -> hexadecenyl linolenate + CoA [Miklaszewska 2018]; linolenoyl-CoA + linolenyl alcohol -> linolenyl linolenate + CoA [Miklaszewska 2018]; linolenoyl-CoA + linoleyl alcohol -> linoleyl linolenate + CoA [Miklaszewska 2018]; linolenoyl-CoA + octadecanol -> octadecyl linolenate + CoA [Miklaszewska 2018]; linolenoyl-CoA + octadecenol -> octadecenyl linolenate + CoA [Miklaszewska 2018]; linolenoyl-CoA + phytol -> phytyl linolenate + CoA [Miklaszewska 2018]; linolenoyl-CoA + ricinoleyl alcohol -> ricinoleyl linolenate + CoA [Miklaszewska 2018]; linolenoyl-CoA + tetracosanol -> tetracosyl linolenate + CoA [Miklaszewska 2018]; linolenoyl-CoA + tetracosenol -> tetracosenyl linolenate + CoA [Miklaszewska 2018]; linolenoyl-CoA + tetradecanol -> tetradecyl linolenate + CoA [Miklaszewska 2018]; linoleoyl-CoA + decanol -> decyl linoleate + CoA [Miklaszewska 2018]
Substrates and products in Marinobacter nauticus: linoleoyl-CoA + docosanol -> docosyl linoleate + CoA [Miklaszewska 2018]; linoleoyl-CoA + docosenol -> docosenyl linoleate + CoA [Miklaszewska 2018]; linoleoyl-CoA + dodecanol -> dodecyl linolenate + CoA [Miklaszewska 2018]; linoleoyl-CoA + eicosanol -> eicosanyl linoleate + CoA [Miklaszewska 2018]; linoleoyl-CoA + eicosenol -> eicosenyl linoleate + CoA [Miklaszewska 2018]; linoleoyl-CoA + hexadecanol -> hexadecyl linoleate + CoA [Miklaszewska 2018]; linoleoyl-CoA + hexadecenol -> hexadecenyl linoleate + CoA [Miklaszewska 2018]; linoleoyl-CoA + linolenyl alcohol -> linolenyl linoleate + CoA [Miklaszewska 2018]; linoleoyl-CoA + linoleyl alcohol -> linoleyl linoleate + CoA [Miklaszewska 2018]; linoleoyl-CoA + octadecanol -> octadecyl linoleate + CoA [Miklaszewska 2018]; linoleoyl-CoA + octadecenol -> octadecenyl linoleate + CoA [Miklaszewska 2018]; linoleoyl-CoA + phytol -> phytyl linoleate + CoA [Miklaszewska 2018]; linoleoyl-CoA + ricinoleyl alcohol -> ricinoleyl linoleate + CoA [Miklaszewska 2018]; linoleoyl-CoA + tetracosanol -> tetracosyl linoleate + CoA [Miklaszewska 2018]; linoleoyl-CoA + tetracosenol -> tetracosenyl linoleate + CoA [Miklaszewska 2018]; linoleoyl-CoA + tetradecanol -> tetradecyl linoleate + CoA [Miklaszewska 2018]; the enzyme shows no diacylglycerol acyltransferase activity [Miklaszewska 2018]; myristoyl-CoA + decanol -> decyl myristate + CoA (high activity) [Miklaszewska 2018]; myristoyl-CoA + docosanol -> docosyl myristate + CoA (low activity) [Miklaszewska 2018]; myristoyl-CoA + docosenol -> docosenyl myristate + CoA (high activity) [Miklaszewska 2018]; myristoyl-CoA + dodecanol -> dodecyl myristate + CoA (high activity) [Miklaszewska 2018]; myristoyl-CoA + eicosanol -> eicosanyl myristate + CoA (low activity) [Miklaszewska 2018]; myristoyl-CoA + eicosenol -> eicosenyl myristate + CoA (high activity) [Miklaszewska 2018]; myristoyl-CoA + hexadecanol -> hexadecyl myristate + CoA (high activity) [Miklaszewska 2018]; myristoyl-CoA + hexadecenol -> hexadecenyl myristate + CoA (high activity) [Miklaszewska 2018]; myristoyl-CoA + linolenyl alcohol -> linolenyl myristate + CoA (high activity) [Miklaszewska 2018]; myristoyl-CoA + linoleyl alcohol -> linoleyl myristate + CoA (high activity) [Miklaszewska 2018]; myristoyl-CoA + octadecanol -> octadecyl myristate + CoA (high activity) [Miklaszewska 2018]; myristoyl-CoA + octadecenol -> octadecenyl myristate + CoA (high activity) [Miklaszewska 2018]
Substrates and products in Marinobacter nauticus: myristoyl-CoA + phytol -> phytyl myristate + CoA [Miklaszewska 2018]; myristoyl-CoA + ricinoleyl alcohol -> ricinoleyl myristate + CoA [Miklaszewska 2018]; myristoyl-CoA + tetracosanol -> tetracosyl myristate + CoA (very low activity) [Miklaszewska 2018]; myristoyl-CoA + tetracosenol -> tetracosenyl myristate + CoA [Miklaszewska 2018]; myristoyl-CoA + tetradecanol -> tetradecyl myristate + CoA (highest activity) [Miklaszewska 2018]; oleoyl-CoA + decanol -> decyl oleate + CoA [Miklaszewska 2018]; oleoyl-CoA + docosanol -> docosyl oleate + CoA [Miklaszewska 2018]; oleoyl-CoA + docosenol -> docosenyl oleate + CoA [Miklaszewska 2018]; oleoyl-CoA + dodecanol -> dodecyl oleate + CoA (high activity) [Miklaszewska 2018]; oleoyl-CoA + eicosanol -> eicosanyl oleate + CoA (low activity) [Miklaszewska 2018]; oleoyl-CoA + eicosenol -> eicosenyl oleate + CoA (high activity) [Miklaszewska 2018]; oleoyl-CoA + hexadecanol -> hexadecyl oleate + CoA [Miklaszewska 2018]; oleoyl-CoA + hexadecenol -> hexadecenyl oleate + CoA [Miklaszewska 2018]; oleoyl-CoA + linolenyl alcohol -> linolenyl oleate + CoA (high activity) [Miklaszewska 2018]; oleoyl-CoA + linoleyl alcohol -> linoleyl oleate + CoA (high activity) [Miklaszewska 2018]; oleoyl-CoA + octadecanol -> octadecyl oleate + CoA [Miklaszewska 2018]; oleoyl-CoA + octadecenol -> octadecenyl oleate + CoA [Miklaszewska 2018]; oleoyl-CoA + phytol -> phytyl oleate + CoA [Miklaszewska 2018]; oleoyl-CoA + ricinoleyl alcohol -> ricinoleyl oleate + CoA [Miklaszewska 2018]; oleoyl-CoA + tetracosanol -> tetracosyl oleate + CoA [Miklaszewska 2018]; oleoyl-CoA + tetracosenol -> tetracosenyl oleate + CoA [Miklaszewska 2018]; oleoyl-CoA + tetradecanol -> tetradecyl oleate + CoA (high activity) [Miklaszewska 2018]; palmitoyl-CoA + decanol -> decyl palmitate + CoA [Miklaszewska 2018, Mancipe 2022]; palmitoyl-CoA + docosanol -> docosyl palmitate + CoA (low activity) [Miklaszewska 2018]; palmitoyl-CoA + docosenol -> docosenyl palmitate + CoA (high activity) [Miklaszewska 2018]; palmitoyl-CoA + dodecanol -> dodecyl palmitate + CoA [Miklaszewska 2018, Mancipe 2022]; palmitoyl-CoA + eicosanol -> eicosanyl palmitate + CoA (low activity) [Miklaszewska 2018]; palmitoyl-CoA + eicosenol -> eicosenyl palmitate + CoA (high activity) [Miklaszewska 2018]; palmitoyl-CoA + hexadecanol -> hexadecyl palmitate + CoA [Miklaszewska 2018, Mancipe 2022]; palmitoyl-CoA + hexadecenol -> hexadecenyl palmitate + CoA [Miklaszewska 2018]
Substrates and products in Marinobacter nauticus: palmitoyl-CoA + linolenyl alcohol -> linolenyl palmitate + CoA [Miklaszewska 2018]; palmitoyl-CoA + linoleyl alcohol -> linoleyl palmitate + CoA [Miklaszewska 2018]; palmitoyl-CoA + octadecanol -> octadecyl palmitate + CoA [Miklaszewska 2018, Mancipe 2022]; palmitoyl-CoA + octadecenol -> octadecenyl palmitate + CoA [Miklaszewska 2018]; palmitoyl-CoA + ricinoleyl alcohol -> ricinoleyl palmitate + CoA (high activity) [Miklaszewska 2018]; palmitoyl-CoA + tetracosanol -> tetracosyl palmitate + CoA (very low activity) [Miklaszewska 2018]; palmitoyl-CoA + tetracosenol -> tetracosenyl palmitate + CoA (high activity) [Miklaszewska 2018]; palmitoyl-CoA + tetradecanol -> tetradecyl palmitate + CoA [Miklaszewska 2018, Mancipe 2022]; ricinoleyl-CoA + decanol -> decyl ricinoleate + CoA [Miklaszewska 2018]; ricinoleyl-CoA + docosanol -> docosyl ricinoleate + CoA [Miklaszewska 2018]; ricinoleyl-CoA + docosenol -> docosenyl ricinoleate + CoA [Miklaszewska 2018]; ricinoleyl-CoA + dodecanol -> dodecyl ricinoleate + CoA [Miklaszewska 2018]; ricinoleyl-CoA + eicosanol -> eicosanyl ricinoleate + CoA [Miklaszewska 2018]; ricinoleyl-CoA + eicosenol -> eicosenyl ricinoleate + CoA [Miklaszewska 2018]; ricinoleyl-CoA + hexadecanol -> hexadecyl ricinoleate + CoA [Miklaszewska 2018]; ricinoleyl-CoA + hexadecenol -> hexadecenyl ricinoleate + CoA [Miklaszewska 2018]; ricinoleyl-CoA + linolenyl alcohol -> linolenyl ricinoleate + CoA [Miklaszewska 2018]; ricinoleyl-CoA + linoleyl alcohol -> linoleyl ricinoleate + CoA [Miklaszewska 2018]; ricinoleyl-CoA + octadecanol -> octadecyl ricinoleate + CoA [Miklaszewska 2018]; ricinoleyl-CoA + octadecenol -> octadecenyl ricinoleate + CoA [Miklaszewska 2018]; ricinoleyl-CoA + phytol -> phytyl ricinoleate + CoA [Miklaszewska 2018]; ricinoleyl-CoA + ricinoleyl alcohol -> ricinoleyl ricinoleate + CoA [Miklaszewska 2018]; ricinoleyl-CoA + tetracosanol -> tetracosyl ricinoleate + CoA [Miklaszewska 2018]; ricinoleyl-CoA + tetracosenol -> tetracosenyl ricinoleate + CoA [Miklaszewska 2018]; ricinoleyl-CoA + tetradecanol -> tetradecyl ricinoleate + CoA [Miklaszewska 2018]; stearoyl-CoA + decanol -> decyl stearate + CoA [Miklaszewska 2018]; stearoyl-CoA + docosanol -> docosyl stearate + CoA [Miklaszewska 2018]; stearoyl-CoA + docosenol -> docosenyl stearate + CoA [Miklaszewska 2018]; stearoyl-CoA + dodecanol -> dodecyl stearate + CoA [Miklaszewska 2018]; stearoyl-CoA + eicosanol -> eicosanyl stearate + CoA (low activity) [Miklaszewska 2018]
Substrates and products in Marinobacter nauticus: stearoyl-CoA + eicosenol -> eicosenyl stearate + CoA (high activity) [Miklaszewska 2018]; stearoyl-CoA + hexadecanol -> hexadecyl stearate + CoA [Miklaszewska 2018]; stearoyl-CoA + hexadecenol -> hexadecenyl stearate + CoA [Miklaszewska 2018]; stearoyl-CoA + linolenyl alcohol -> linolenyl stearate + CoA [Miklaszewska 2018]; stearoyl-CoA + linoleyl alcohol -> linoleyl stearate + CoA [Miklaszewska 2018]; stearoyl-CoA + octadecanol -> octadecyl stearate + CoA [Miklaszewska 2018]; stearoyl-CoA + octadecenol -> octadecenyl stearate + CoA [Miklaszewska 2018]; stearoyl-CoA + phytol -> phytyl stearate + CoA [Miklaszewska 2018]; stearoyl-CoA + ricinoleyl alcohol -> ricinoleyl stearate + CoA [Miklaszewska 2018]; stearoyl-CoA + tetracosanol -> tetracosyl stearate + CoA [Miklaszewska 2018]; stearoyl-CoA + tetracosenol -> tetracosenyl stearate + CoA [Miklaszewska 2018]; stearoyl-CoA + tetradecanol -> tetradecyl stearate + CoA [Miklaszewska 2018]; the enzyme has high preference for C18 substrates [Yu 2018]; decanoyl-CoA + dodecanol -> dodecyl decanoate + CoA [Mancipe 2022]; myristoyl-CoA + dodecanol -> dodecyl myristate + CoA [Mancipe 2022]; octanoyl-CoA + dodecanol -> dodecyl octanoate + CoA [Mancipe 2022]; palmitoyl-CoA + 1,3-linoleoyl-rac-glycerol -> ? [Mancipe 2022]; palmitoyl-CoA + 2-phenyl ethanol -> 2-phenylethyl palmitate + CoA [Mancipe 2022]; palmitoyl-CoA + ethanol -> ethyl palmitate + CoA [Mancipe 2022]; palmitoyl-CoA + heptadecanol -> heptadecyl palmitate + CoA [Mancipe 2022]; palmitoyl-CoA + hexanol -> hexyl palmitate + CoA [Mancipe 2022]; palmitoyl-CoA + isoamyl alcohol -> isoamyl palmitate + CoA [Mancipe 2022]; palmitoyl-CoA + n-hexanol -> hexyl palmitate + CoA [Mancipe 2022]; palmitoyl-CoA + nonanol -> nonyl palmitate + CoA [Mancipe 2022]; palmitoyl-CoA + octanol -> octyl palmitate + CoA [Mancipe 2022]; palmitoyl-CoA + tridecanol -> tridecyl palmitate + CoA [Mancipe 2022]; palmitoyl-CoA + undecanol -> undecyl palmitate + CoA [Mancipe 2022]
Inhibitors (-) in Marinobacter nauticus: ethanol (substrate inhibition above 0.5 M) [Barney 2015]
KM in Marinobacter nauticus: kinetics of isozymes WS1 and WS2 [Holtzapple 2007]; 0.044 mM for hexadecanol (pH 7.4, 37°C, isozyme WS2) [Holtzapple 2007]; 2.4 mM for hexan-1-ol (wild-type, temperature not specified in the publication, pH not specified in the publication) [Barney 2015]; 5.6 mM for isoamyl alcohol (wild-type, temperature not specified in the publication, pH not specified in the publication) [Barney 2015]
kcat in Marinobacter nauticus: 4794 s-1 for hexadecanol (pH 7.4, 37°C, isozyme WS2) [Holtzapple 2007]
Specific activity in Marinobacter nauticus: 0.24 µmol/min/mg (substrate hexadecanol, isoform Ma2, pH 7.0, 22°C) [Barney 2012]; 0.68 µmol/min/mg (substrate hexadecanol, isoform Ma1, pH 7.0, 22°C) [Barney 2012]; 4.96 µmol/min/mg (substrate dodecanol, isoform Ma2, pH 7.0, 22°C) [Barney 2012]; 37.3 µmol/min/mg (substrate dodecanol, isoform Ma1, pH 7.0, 22°C) [Barney 2012]; 1.6 µmol/min/mg (substrate hexadecan-1-ol, mutant A360I, pH not specified in the publication, temperature not specified in the publication) [Barney 2013]; 1.64 µmol/min/mg (substrate hexadecan-1-ol, mutant A360V, pH not specified in the publication, temperature not specified in the publication) [Barney 2013]; 1.85 µmol/min/mg (substrate hexadecan-1-ol, mutant A360F, pH not specified in the publication, temperature not specified in the publication) [Barney 2013]; 2.7 µmol/min/mg (substrate hexadecan-1-ol, wild-type, pH not specified in the publication, temperature not specified in the publication) [Barney 2013]; 3.6 µmol/min/mg (substrate nonan-1-ol, wild-type, pH not specified in the publication, temperature not specified in the publication) [Barney 2013]; 7.8 µmol/min/mg (substrate nonan-1-ol, mutant A360F, pH not specified in the publication, temperature not specified in the publication) [Barney 2013]; 16.6 µmol/min/mg (substrate nonan-1-ol, mutant A360V, pH not specified in the publication, temperature not specified in the publication) [Barney 2013]; 19.6 µmol/min/mg (substrate nonan-1-ol, mutant A360I, pH not specified in the publication, temperature not specified in the publication) [Barney 2013]; 34.3 µmol/min/mg (substrate dodecan-1-ol, mutant A360I, pH not specified in the publication, temperature not specified in the publication) [Barney 2013]; 34.6 µmol/min/mg (substrate dodecan-1-ol, mutant A360F, pH not specified in the publication, temperature not specified in the publication) [Barney 2013]; 35.9 µmol/min/mg (substrate dodecan-1-ol, mutant A360V, pH not specified in the publication, temperature not specified in the publication) [Barney 2013]; 46.5 µmol/min/mg (substrate dodecan-1-ol, wild-type, pH not specified in the publication, temperature not specified in the publication) [Barney 2013]
Source tissue in Marinobacter nauticus: cell culture (cells grown on phytol as the sole carbon source under limiting nitrogen and/or phosphorous conditions) [Holtzapple 2007]
Variants in Marinobacter nauticus: A360F (mutation slightly improves the rate of reaction found for smaller fatty alcohols) [Barney 2013]; A360I (mutation improves the rate of reaction found for smaller fatty alcohols) [Barney 2013]; A360V (mutation improves the rate of reaction found for smaller fatty alcohols) [Barney 2013]; L356A (mutation increases selectivity toward ethanol) [Barney 2015]; L356F (mutation increases selectivity toward ethanol, with a drop in specific activity of approximately 89% for dodecanol) [Barney 2015]; L356V (mutation increases selectivity toward 2-phenylethanol) [Barney 2015]; L356Y (substantial loss of activity) [Barney 2015]; M405A (significant decrease in overall activity with dodecanol) [Barney 2015]; M405F (mutation increases selectivity toward isoamyl alcohol, significant decrease in overall activity with dodecanol) [Barney 2015]; M405L (significant decrease in overall activity with dodecanol) [Barney 2015]; M405W (dramatically shifts selectivity toward ethanol, significant decrease in overall activity with dodecanol) [Barney 2015]; A144F (the mutant shows increased activity with C8- to C14-CoA compared to the wild type enzyme) [Mancipe 2022]; A144I (the mutant shows increased activity with decanoyl-CoA compared to the wild type enzyme) [Mancipe 2022]; A148I (the mutant shows increased activity with octanoyl- and decanyol-CoA compared to the wild type enzyme) [Mancipe 2022]; G25V (the mutant shows reduced activity compared to the wild type enzyme) [Mancipe 2022]; Q27F (the mutant shows increased activity with decanoyl-CoA compared to the wild type enzyme) [Mancipe 2022]; T132F (the mutant shows increased activity with decanoyl-CoA compared to the wild type enzyme) [Mancipe 2022]
pH optimum in Marinobacter nauticus: 7.4 (assay at) [Holtzapple 2007]; 6.7 [Miklaszewska 2018]
pH range in Marinobacter nauticus: 6-8 (more than 50% activity between pH 6.0 and 8.0) [Miklaszewska 2018]
Temperature optimum in Marinobacter nauticus: 37 °C (assay at) [Holtzapple 2007]; 50 °C [Miklaszewska 2018]
Temperature range in Marinobacter nauticus: 45-55 °C (more than 75% activity between 45 and 55°C) [Miklaszewska 2018]
Cloning in Marinobacter nauticus: screening, DNA and amino acid sequence determination and analysis, expression in Escherichia coli strain JM109 [Holtzapple 2007]; expression in Escherichia coli [Barney 2012]; delta integration in Saccharomyces cerevisiae, resulting in 16 copies of the integration construct per genome [Shi 2014]; expressed in Saccharomyces cerevisiae quadruple mutant strain H1246 [Miklaszewska 2018]; expressed in Arabidopsis thaliana fad2 fae1 double mutant [Yu 2018]; expressed in Escherichia coli TB1 cells [Mancipe 2022]
Purification in Marinobacter nauticus: Ni-chelating Sepharose column chromatography and amylose resin column chromatography [Mancipe 2022]
Application in Marinobacter nauticus: analysis (development of an enzymic assay by indirect measurement of fatty alcohol and fatty acyl-CoA esterification catalyzed by the WS/DGAT enzyme using the coupled reaction of 5,5'-dithiobis(2-nitrobenzoic acid) with free CoA liberated during the esterification reaction) [Barney 2012]; synthesis (synthesis of fatty acid ethyl esters in Saccharomyces cerevisiae by gene integration into chromosomal delta sequences using repetitive transformation, which results in 1-6 copies of the integration construct per genome. The corresponding fatty acid ethyl ester production increases up to 34 mg/L, an about sixfold increase compared to the equivalent plasmid-based producer. The cassette in the yeast genome is stably maintained in nonselective medium after deletion of RAD52. Additional overexprerssion of genes encoding endogenous acyl-CoA binding protein and a bacterial NADP+-dependent glyceraldehyde-3-phosphate dehydrogenase (gapN) leads to another 40% increase in fatty acid ethyl ester production) [Shi 2014]; synthesis (expression of a fusion protein between Marinobacter hydrocarbonoclasticus wax synthase and Marinobacter adhaerens fatty acyl-CoA reductase in Nicotiana benthaminana. Compared to wild-type controls, transgenic plants show both in leaves and stems a significant increase in the total level of wax esters, being eight-fold at the whole plant level. The profiles of fatty acid methyl ester and fatty alcohol in wax esters are related, and C16 and C18 molecules constitute predominant forms. Strong transformants display certain developmental aberrations, such as stunted growth and chlorotic leaves and stems. These negative effects are associated with an accumulation of fatty alcohols) [Aslan 2015]; synthesis (the enzyme can be used for oleyl oleate production in plant seed oil) [Yu 2018]

Enzyme: EC 2.3.1.75: long-chain-alcohol O-fatty-acyltransferase.
Class: Transferases > Acyltransferases > Transferring groups other than aminoacyl groups
Synonyms: acyl CoA wax alcohol acyltransferase 1, acyl CoA wax alcohol acyltransferase 2, acyl CoA:long-chain fatty alcohol O-acyltransferase, acyl-CoA wax alcohol acyltransferase, acyl-CoA wax alcohol acyltransferases, acyl-CoA:alcohol transacylase, acyl-CoA:fatty acyl alcohol acyltransferase, acyltransferase, long-chain alcohol, ATF, AtfA, AtfA1, AWAT, AWAT 1, AWAT 2, AWAT1, AWAT2, fatty acyl-coenzyme A:fatty alcohol acyltransferase, isoprenoid wax ester synthase, Maqu_0168, MFAT, More, multifunctional O-acyltransferase, Rha1, unspecific bifunctional wax ester synthase/acyl coenzyme A:diacylglycerol acyltransferase, wax ester synthase, wax ester synthase/acyl-CoA:diacylglycerol acyltransferase, wax ester synthase/acyl-coenzyme A:diacylglycerol acyltransferase, wax ester synthase/diacylglycerol acyltransferase, wax ester synthases/acyl-CoA:diacylglycerol acyltransferases, wax monoester synthase, wax synthase, wax-ester synthase, WE synthases/acyl-CoA:diacylglycerol acyltransferase, WS, WS/DGAT, WSD1
KEGG pathways: Retinol metabolism
MetaCyc pathways: cuticular wax biosynthesis; long chain fatty acid ester synthesis (engineered); wax esters biosynthesis I; wax esters biosynthesis II
Protein in Marinobacter nauticus: DSM 8798, isozymes WS1, WS2, and WS3; DSM 8798 [Holtzapple 2007]; studied in [Barney 2012, Aslan 2015, Yu 2018]; Maqu_0168 (A1TX06) [Barney 2013, Barney 2015]; ws2 (A3RE51) [Shi 2014, Miklaszewska 2018]; Maqu_0168 (A1TX06) (synonyms are Marinobacter aquaeolei VT8 and Marinobacter hydrocarbonoclasticus VT8) [Mancipe 2022]
Names used in Marinobacter nauticus: isoprenoid wax ester synthase [Holtzapple 2007]; cf. EC 2.3.1.20 [Holtzapple 2007]; wax ester synthase [Holtzapple 2007, Mancipe 2022]; wax ester synthase/diacylglycerol acyltransferase [Holtzapple 2007]; WS [Holtzapple 2007]; WS/DGAT [Holtzapple 2007, Mancipe 2022]; Maqu_0168 [Barney 2015]; wax synthase [Miklaszewska 2018, Yu 2018]; WS2 [Miklaszewska 2018, Yu 2018]; acyl-coenzyme A:diacylglycerol acyltransferase [Mancipe 2022]

References:
[Holtzapple 2007] Holtzapple, E.; Schmidt-Dannert, C. Biosynthesis of isoprenoid wax ester in Marinobacter hydrocarbonoclasticus DSM 8798: identification and characterization of isoprenoid coenzyme A synthetase and wax ester synthases (2007), J. Bacteriol., 189, 3804-3812.
[Barney 2012] Barney, B.M.; Wahlen, B.D.; Garner, E.; Wei, J.; Seefeldt, L.C. Differences in substrate specificities of five bacterial wax ester synthases (2012), Appl. Environ. Microbiol., 78, 5734-5745.
[Barney 2013] Barney, B.; Mann, R.; Ohlert, J. Identification of a residue affecting fatty alcohol selectivity in wax ester synthase (2013), Appl. Environ. Microbiol., 79, 396-399.
[Barney 2015] Barney, B.M.; Ohlert, J.M.; Timler, J.G.; Lijewski, A.M. Altering small and medium alcohol selectivity in the wax ester synthase (2015), Appl. Microbiol. Biotechnol., 99, 9675-9684.
[Shi 2014] Shi, S.; Valle-Rodriguez, J.O.; Siewers, V.; Nielsen, J. Engineering of chromosomal wax ester synthase integrated Saccharomyces cerevisiae mutants for improved biosynthesis of fatty acid ethyl esters (2014), Biotechnol. Bioeng., 111, 1740-1747.
[Aslan 2015] Aslan, S.; Hofvander, P.; Dutta, P.; Sun, C.; Sitbon, F. Increased production of wax esters in transgenic tobacco plants by expression of a fatty acid reductase:wax synthase gene fusion (2015), Transgenic Res., 24, 945-953.
[Miklaszewska 2018] Miklaszewska, M.; Dittrich-Domergue, F.; Banas, A.; Domergue, F. Wax synthase MhWS2 from Marinobacter hydrocarbonoclasticus substrate specificity and biotechnological potential for wax ester production (2018), Appl. Microbiol. Biotechnol., 102, 4063-4074 .
[Yu 2018] Yu, D.; Hornung, E.; Iven, T.; Feussner, I. High-level accumulation of oleyl oleate in plant seed oil by abundant supply of oleic acid substrates to efficient wax ester synthesis enzymes (2018), Biotechnol. Biofuels, 11, 53 .
[Mancipe 2022] Mancipe, N.C.; Mulliner, K.M.; Plunkett, M.H.; Barney, B.M. Canvasing the substrate-binding pockets of the wax ester synthase (2022), Biochemistry, 61, 922-932.